MNXR155052: Carnitine acyltransferase II (C7:0)-CoA forming)

Reaction: Heptanoyl-COA + (R)-carnitine = Heptanoyl-l-carnitine + CoA
Not balanced or not checked.

The same reaction in each source database:
- BiGG CAT270_m (Carnitine acyltransferase II (C7:0)-CoA forming)): L-Carnitine + Heptanoyl-COA = Coenzyme A + Heptanoyl-l-carnitine
- BiGG CATC70_c (Carnitine acyltransferase (C7:0)): Coenzyme A + Heptanoyl-l-carnitine = L-Carnitine + Heptanoyl-COA
